Drug: Benserazide hydrochloride (JP19)
KEGG drug D01653

## Properties
Formula: C10H15N3O5. HCl
Exact mass: 293.0778
Mol weight: 293.70

## Efficacy
Antiparkinsonian, Decarboxylase inhibitor

## Targets
DDC

## Pathways of the targets
Serotonergic synapse (hsa04726)
Dopaminergic synapse (hsa04728)

## Class
Cardiovascular agent
DG01617  Catecholamine synthesis inhibitors

## Classification
Drug groups > Cardiovascular agent > DG01617  Catecholamine synthesis inhibitors > DG01296  Benserazide
Target-based classification of drugs > Enzymes > Lyases (EC4) > Carboxy-lyases > DDC
Drugs listed in the Japanese Pharmacopoeia > Chemicals

## Comment
Peripheral aromatic L-amino acid decarboxylase inhibitors (DCI)
Chemical structure group: DG01296
Product (mixture): D02135<JP>

## Cross-references
CAS: 14919-77-8
PubChem: 7848716
ChEBI: 31262
LigandBox: D01653
J-GLOBAL: J369.099G
